Organism: Homo sapiens

Regulation collected from pathway and interaction resources:
MYC (Myc proto-oncogene protein) inhibits (majority of sources) or activates [this gene product] [TransmiR; PMID 19219026, 23649631, 25519956]
GATA1 (Erythroid transcription factor) induces transcription of [this gene product] [TransmiR; PMID 23420868, 24049083]
NFATC3 (Nuclear factor of activated T-cells, cytoplasmic 3) induces transcription of [this gene product] [TransmiR; PMID 19574461, 23929433]
CREB1 (Cyclic AMP-responsive element-binding protein 1) induces transcription of [this gene product] [TransmiR; PMID 23019365]
EGR1 (Early growth response protein 1) regulates transcription of [this gene product] [TransmiR; PMID 20811575]
EPAS1 (Endothelial PAS domain-containing protein 1) induces transcription of [this gene product] [TransmiR; PMID 24517586]
EZH2 (Histone-lysine N-methyltransferase EZH2) represses transcription of [this gene product] [TransmiR; PMID 25648270]
FOS (Protein c-Fos) induces transcription of [this gene product] [TransmiR; PMID 23929433]
GATA2 (Endothelial transcription factor GATA-2) represses transcription of [this gene product] [TransmiR; PMID 24049083]
HIF1A (Hypoxia-inducible factor 1-alpha) induces transcription of [this gene product] [TransmiR; PMID 24517586]
JUN (Transcription factor Jun) induces transcription of [this gene product] [TransmiR; PMID 23929433]
KLF3 (Krueppel-like factor 3) represses transcription of [this gene product] [TransmiR; PMID 23918807]
KMT2A (Histone-lysine N-methyltransferase 2A) induces transcription of [this gene product] [TransmiR; PMID 24824656]
MEF2A (Myocyte-specific enhancer factor 2A) induces transcription of [this gene product] [TransmiR; PMID 26870816]
MEN1 (Menin) induces transcription of [this gene product] [TransmiR; PMID 24824656]
RELA (Transcription factor p65) induces transcription of [this gene product] [TransmiR; PMID 26378023]
RUNX1 (Runt-related transcription factor 1) represses transcription of [this gene product] [TransmiR; PMID 19826043]
RUNX2 (Runt-related transcription factor 2) represses transcription of [this gene product] [TransmiR; PMID 20980664]
SON (Protein SON) represses transcription of [this gene product] [TransmiR; PMID 23322776]
SP1 (Transcription factor Sp1) induces transcription of [this gene product] [TransmiR; PMID 27099864]
SPI1 (Transcription factor PU.1) induces transcription of [this gene product] [TransmiR; PMID 20399246]
TGFB1 (Transforming growth factor beta-1 proprotein) induces transcription of [this gene product] [TransmiR; PMID 18508316]
ZIC1 (Zinc finger protein ZIC 1) represses transcription of [this gene product] [TransmiR; PMID 24457242]

Target: hsa-miR-23a*
Identifier: MIMAT0004496